L-tryptophan degradation to 2-amino-3-carboxymuconate semialdehyde

Organism: Saccharomyces cerevisiae S288C
Source: YeastPathways SGD 22.5

Identifier: PWY-5651
Pathway class: L-tryptophan Degradation
Part of: L-tryptophan degradation III (eukaryotic); NAD de novo biosynthesis II (from tryptophan)
Linked pathways: aminocarboxymuconate semialdehyde -> NAD biosynthesis from 2-amino-3-carboxymuconate semialdehyde

Reaction steps:
1. L-tryptophan + oxygen => N-formylkynurenine (EC 1.13.11.11, 1.13.11.52; RXN-8665)
   enzyme: tryptophan 2,3-dioxygenase, encoded by BNA2 (YJR078W); evidence: computational, PMID 12062417
2. H2O + N-formylkynurenine => L-kynurenine + formate + H+ (EC 3.5.1.9; ARYLFORMAMIDASE-RXN)
   enzyme: Arylformamidase, encoded by BNA7 (YDR428C)
   enzyme: arylformamidase, encoded by BNA3 (YJL060W); evidence: computational, PMID 12062417
3. L-kynurenine + oxygen + NADPH + H+ => H2O + NADP+ + 3-hydroxy-L-kynurenine (EC 1.14.13.9; KYNURENINE-3-MONOOXYGENASE-RXN)
   enzyme: kynurenine 3-monooxygenase, encoded by BNA4 (YBL098W); evidence: computational, PMID 12062417
4. 3-hydroxy-L-kynurenine + H2O => H+ + 3-hydroxyanthranilate + L-alanine (EC 3.7.1.3; 3-HYDROXY-KYNURENINASE-RXN)
   enzyme: kynureninase, encoded by BNA5 (YLR231C); evidence: experimental, PMID 12062417
5. oxygen + 3-hydroxyanthranilate => aminocarboxymuconate semialdehyde (EC 1.13.11.6; 1.13.11.6-RXN)
   enzyme: 3-hydroxyanthranilate 3,4-dioxygenase, encoded by BNA1 (YJR025C); evidence: experimental, PMID 9539135

Genes (6): BNA2, BNA7, BNA3, BNA4, BNA5, BNA1
